Participants:
- [TtuB sulfur-carrier protein]-C-terminal Gly-Gly: GENERIC:13342; reactive part C-terminal Gly-Gly residue (CHEBI:90778)
- ATP [ATP(4−)]: CHEBI:30616; formula C10H12N5O13P3, charge -4; SMILES Nc1ncnc2c1ncn2[C@@H]1O[C@H](COP(=O)([O-])OP(=O)([O-])OP(=O)([O-])[O-])[C@@H](O)[C@H]1O
- H(+) [hydron]: CHEBI:15378; formula H, charge 1; SMILES [H+]
- [TtuB sulfur-carrier protein]-C-terminal Gly-Gly-AMP: GENERIC:14113; reactive part C-terminal Gly-Gly-AMP (CHEBI:90618)
- diphosphate [diphosphate(3−)]: CHEBI:33019; formula HO7P2, charge -3; SMILES O=P([O-])([O-])OP(=O)([O-])O
Reaction SMILES (left to right): *NCC(=O)NCC(=O)[O-].NC1=NC=NC2=C1N=CN2[C@@H]1O[C@H](COP(=O)([O-])OP(=O)([O-])OP(=O)([O-])[O-])[C@@H](O)[C@H]1O.[H+]>>*NCC(=O)NCC(=O)OP(=O)([O-])OC[C@H]1O[C@@H](N2C=NC3=C2N=CN=C3N)[C@H](O)[C@@H]1O.O=P([O-])([O-])OP(=O)([O-])O
Status: approved, chemically balanced.

Enzymes curated in Swiss-Prot (1 proteins, 1 organisms):
- Thermus thermophilus (strain ATCC BAA-163 / DSM 7039 / HB27): ttuC, Sulfur carrier protein adenylyltransferase (Q72J02; experimental; PMID:19037260)

Literature: PMID:19037260

These participants make up RHEA:55168: [TtuB sulfur-carrier protein]-C-terminal Gly-Gly + ATP + H(+) = [TtuB sulfur-carrier protein]-C-terminal Gly-Gly-AMP + diphosphate
Cross-references: MetaCyc RXN-18455
Specific form of: [protein]-C-terminal Gly-Gly + ATP + H(+) = [protein]-C-terminal Gly-Gly-AMP + diphosphate (RHEA:56096)
